# ERBB3
Organism: Homo sapiens
Protein name: Receptor tyrosine-protein kinase erbB-3

Ligands in cell-cell communication lists:
1. NRG2 (Pro-neuregulin-2, membrane-bound isoform): listed by Baccin 2019 (via LIANA), CellChatDB (via LIANA), CellChatDB v2, CellPhoneDB v5, CellTalkDB, ConnectomeDB2025, EMBRACE (via LIANA), Guide to Pharmacology (via LIANA), HPMR (via LIANA), ICELLNET v2, LRdb, NicheNet v1, NicheNet v2, OmniPath ligrecextra, Qiao 2014, Ramilowski 2015, connectomeDB2020, iTALK; NRG signalling; secreted signaling; KEGG: hsa04012; Signaling by Neuregulin; ligand-receptor; Growth factor: Neuregulin; secreted ligand; inferred from the human pair; literature supported; stimulation; PMID 9168115, 9168114, 7514177, 15358134, 23331499
2. NRG1 (Pro-neuregulin-1, membrane-bound isoform): listed by CellChatDB (via LIANA), CellChatDB v2, CellPhoneDB v5, CellTalkDB, ConnectomeDB2025, Guide to Pharmacology (via LIANA), ICELLNET v2, LRdb, NicheNet v1, NicheNet v2, OmniPath ligrecextra, Pavlicev 2017, Qiao 2014, Ramilowski 2015, Raredon 2019, connectomeDB2020, iTALK; NRG signalling; secreted signaling; KEGG: hsa04012; Signaling by Neuregulin; ligand-receptor; Growth factor: Neuregulin; plasma membrane; secreted ligand; literature supported; stimulation; Cell-cell adhesion; PMID 10214951, 7514177, 7592681, 11555649, 9565587, 8702572, 10348342, 10995872, 22891299, 24036211, 10913256, 10970856, 9168115, 9275162, 17697999, 37398436, 16189514, 30523157, 33961781, 16843264, 26148232, 11389077, 34759323, 7477375, 23331499
3. BTC (Probetacellulin): listed by Baccin 2019 (via LIANA), CellPhoneDB (via LIANA), CellPhoneDB v5, CellTalkDB, Cellinker (via LIANA), ConnectomeDB2025, ICELLNET v2, LIANA consensus, LRdb, NicheNet v1, NicheNet v2, OmniPath ligrecextra, Pavlicev 2017, Ramilowski 2015, connectomeDB2020, iTALK; Signaling by Betacellulin; ligand-receptor; Growth factor: EGFR family; plasma membrane; secreted ligand; literature supported; PMID 30249613, 9312020
4. EGF (Pro-epidermal growth factor): listed by Baccin 2019 (via LIANA), CellCall (via LIANA), CellTalkDB, Cellinker (via LIANA), ConnectomeDB2025, EMBRACE (via LIANA), ICELLNET v2, LIANA consensus, LRdb, NicheNet v1, NicheNet v2, OmniPath ligrecextra, Qiao 2014, Ramilowski 2015, connectomeDB2020, iTALK; Growth factor: EGFR family; secreted ligand; literature supported; predicted; growth factor; PMID 12093292
5. AREG (Amphiregulin): listed by Baccin 2019 (via LIANA), CellCall (via LIANA), CellTalkDB, EMBRACE (via LIANA), LIANA consensus, LRdb, NicheNet v1, NicheNet v2, OmniPath ligrecextra, Ramilowski 2015, connectomeDB2020, iTALK; secreted ligand; literature supported; predicted; PMID 8702723
6. L1CAM (Neural cell adhesion molecule L1): listed by CellTalkDB, ConnectomeDB2025, EMBRACE (via LIANA), ICELLNET v2, LIANA consensus, LRdb, NicheNet v1, NicheNet v2, OmniPath ligrecextra, Ramilowski 2015, connectomeDB2020, iTALK; Growth factor: EGFR family; plasma membrane; secreted ligand; literature supported; predicted; PMID 22815787
7. EREG (Proepiregulin): listed by CellCall (via LIANA), CellTalkDB, LIANA consensus, LRdb, NicheNet v1, NicheNet v2, OmniPath ligrecextra, Ramilowski 2015, iTALK; putative; predicted; stimulation; PMID 32196115, 22891299, 16829981
8. TGFA (Protransforming growth factor alpha): listed by CellCall (via LIANA), CellTalkDB, EMBRACE (via LIANA), LIANA consensus, LRdb, NicheNet v2, OmniPath ligrecextra, Ramilowski 2015, iTALK; putative; growth factor; PMID 32196115
9. CDH1 (Cadherin-1): listed by CellTalkDB, EMBRACE (via LIANA), LRdb, OmniPath ligrecextra, Ramilowski 2015, iTALK; putative; PMID 32196115
10. NRG3 (Pro-neuregulin-3, membrane-bound isoform): listed by CellTalkDB, ConnectomeDB2025, LIANA consensus, LRdb, NicheNet v2, OmniPath ligrecextra; PMID 9772300
11. PLA2G2A (Phospholipase A2, membrane associated): listed by Cellinker (via LIANA), ConnectomeDB2025, LIANA consensus, NicheNet v2; PMID 28440478
12. S100A4 (Protein S100-A4): listed by Cellinker (via LIANA), ConnectomeDB2025, LIANA consensus, NicheNet v2; PMID 30083275
13. HRG (Histidine-rich glycoprotein): listed by CellTalkDB, LIANA consensus, NicheNet v2; PMID 10995872
14. AREGB: listed by Ramilowski 2015, iTALK; putative
15. CADM1 (Cell adhesion molecule 1): listed by Cellinker (via LIANA), NicheNet v2
16. CADM4 (Cell adhesion molecule 4): listed by Cellinker (via LIANA), NicheNet v2
17. HBEGF (Proheparin-binding EGF-like growth factor): listed by ConnectomeDB2025, NicheNet v1; predicted; PMID 8626392
18. D-Mannose: listed by MetaLinksDB; metabolite binding; score 321
19. EPN1 (Epsin-1): listed by Cellinker (via LIANA)
20. ERBB2 (Receptor tyrosine-protein kinase erbB-2): listed by Cellinker (via LIANA)
21. GRB7 (Growth factor receptor-bound protein 7): listed by Cellinker (via LIANA)
22. Gefitinib: listed by MetaLinksDB; metabolite binding; score 995; metabolite activation
23. HLA-A (HLA class I histocompatibility antigen, A alpha chain): listed by NicheNet v1; predicted
24. IFNAR1 (Interferon alpha/beta receptor 1): listed by Cellinker (via LIANA)
25. IFNAR2 (Interferon alpha/beta receptor 2): listed by Cellinker (via LIANA)
26. IL6ST (Interleukin-6 receptor subunit beta): listed by Cellinker (via LIANA)
27. ITGA6 (Integrin alpha-6): listed by Cellinker (via LIANA)
28. ITGB4 (Integrin beta-4): listed by Cellinker (via LIANA)
29. LRIG1 (Leucine-rich repeats and immunoglobulin-like domains protein 1): listed by NicheNet v2
30. Lapatinib: listed by MetaLinksDB; metabolite inhibition; score 976
31. MET (Hepatocyte growth factor receptor): listed by Cellinker (via LIANA)
32. NRG4 (Pro-neuregulin-4, membrane-bound isoform): listed by NicheNet v1; predicted
33. PA2G4 (Proliferation-associated protein 2G4): listed by Cellinker (via LIANA)
34. PIK3CB (Phosphatidylinositol 4,5-bisphosphate 3-kinase catalytic subunit beta isoform): listed by NicheNet v1; predicted
35. Sulfate: listed by MetaLinksDB; metabolite binding; score 800